MNXR206483: reaction in the MetaNetX namespace

Reaction: pravastatin (MNXM680760) [side 1] = pravastatin (MNXM680760) [side 2]
Mass and charge balanced. Transport between compartments.

The same reaction in each source database:
- VMH PVSitr: pravastatin [cytosol] => pravastatin [endoplasmic reticulum]
- VMH PVSte: pravastatin [cytosol] => pravastatin [extracellular]
- VMH PVStep: pravastatin [cytosol] => pravastatin [extracellular]
- VMH PVStepp: pravastatin [cytosol] => pravastatin [periplasm]
- VMH PVStex: pravastatin [extracellular] => pravastatin [periplasm]
